# Jujube (JP18)
KEGG drug D06758

[Properties]
- Source: Ziziphus jujuba
- Component: Oleanolic acid, Betulinic acid, Alphitolic acid, p-Coumarate, Ursolic acid, Malic acid, Tartaric acid, Cyclic AMP, Cyclic GMP, D-Fructose, D-Glucose, Sucrose, (Zizyphusarabinan | Zizyphus saponin I-III), Maslinic acid, Alphitolic acid, Jujuboside A, Jujuboside B, Zizyboside I, II, Vomifoliol, Roseoside, Zizyvoside I, II, 6,8-Diglucosyl-2(S et R)-naringenin, Scopoletin, Rutin

[Efficacy]
- Anticomplement

[Classification]
- Therapeutic category of drugs in Japan > 5  Crude drugs and Chinese medicine formulations > 51  Crude drugs > 510  Crude drugs > 5100  Crude drugs
- Risk category of Japanese OTC drugs > Third-class OTC drugs > Crude drugs > Jujube
- Traditional Chinese Medicine in Japan > Crude drugs > Stomachic and antidiarrheal drugs > Stomachic and antidiarrheal drugs
- Traditional Chinese Medicine in Japan > Crude drugs > Drugs for Qi > Drugs for replenishing Qi
- Crude drugs > Dicot plants: rosids > Rhamnaceae (buckthorn family)
- Drugs listed in the Japanese Pharmacopoeia > Crude drugs

[Comment]
- Rhamnaceae (buckthorn family) Jujube fruit
- Major component: Zizyphus saponin
- Therapeutic category: 5100
- Product: D06758<JP>

[Cross-references]
- PubChem: 47208409
